CellML model, repository biosimulations/biosimulations-physiome: non_muscle_autoregulatory_local_blood_flow_control_model

The circulatory system is divided into three separate parts for blood flow control: (1) the kidneys which are presented in an entirely separate section of this model; (2) non-muscle local blood flow control; and (3) muscle local blood flow control. Non-muscle Autoregulatory Local Blood Flow Control This portion of the circulation has three separate parallel autoregulatory processes, one of which occurs in a matter of minutes, another over a period of tens of minutes, and a third over a period of weeks. All of these are considered to respond to changes in tissue oxygen level. The first two are rapid metabolic feedback effects, one almost instantaneous and the other occurring over a period of tens of minutes to an hour or so. The third is considered to be structural changes that result over a period of weeks and may be a consequence of the vasodilation or vasoconstriction that occurs during the two short-term metabolic stages.
Encapsulation grouping component containing all the components in the Non-Muscle Autoregulatory Local Blood Flow Control Model. The inputs and outputs of the Non-Muscle Autoregulatory Local Blood Flow Control Model must be passed by this component.
ARN1: The driving force that causes an autoregulatory response in non-muscle tissues (POD) is equal to the pressure of the oxygen in tissues (POT) minus the set-point for the autoregulatory response (POR).
ARN1: The driving force that causes an autoregulatory response in non-muscle tissues (POD) is equal to the pressure of the oxygen in tissues (POT) minus the set-point for the autoregulatory response (POR).
Containment grouping component for "ST_sensitivity_control" and "ST_time_delay_and_damping".
ARN2 and ARN3: Sensitivity control for short-term autoregulation, with the sensitivity controlled by the variable POK and the output of these two blocks equal to the variable POB.

Component NM_autoregulatory_driving_force
  POD = POT - POR
Component NM_ST_sensitivity_control
  POB = POD * POK + 1
Component NM_ST_time_delay_and_damping
  values: AR1T = AR1T_init
  d(AR1T)/dtime = (POB * 1 - AR1T) / A1K
  AR1 = {0.5 if AR1T < 0.5; otherwise AR1T}
Component NM_I_sensitivity_control
  POA = PON * POD + 1
Component NM_I_time_delay_and_limit
  values: AR2T = AR2T_init
  d(AR2T)/dtime = (POA * 1 - AR2T) / A2K
  AR2 = {0.5 if AR2T < 0.5; otherwise AR2T}
Component NM_LT_sensitivity_control
  POC = POZ * POD + 1
Component NM_LT_time_delay_and_limit
  values: AR3T = AR3T_init
  d(AR3T)/dtime = (POC * 1 - AR3T) / A3K
  AR3 = {0.3 if AR3T < 0.3; otherwise AR3T}
Component total_NM_autoregulation
  ARM1 = AR1 * AR2 * AR3
Component global_NM_blood_flow_autoregulation_output
  ARM = (ARM1 - 1) * AUTOSN + 1